Systems Analysis Unfolds the Relationship between the Phosphoketolase Pathway and Growth in Aspergillus nidulans
Systems Analysis Unfolds the Relationship between the Phosphoketolase Pathway and Growth in Aspergillus nidulans . Gianni Panagiotou, et al. PLoS One. 2008;3(12):e3847. PMC2585806, Figure 3

A green box means that one or more isoenzymes of this reaction is down-regulated in the phosphoketolase over-expressing strain relative to the wild type. A red box indicates up-regulation. A blue box shows that some genes with this function are up-regulated while others are down-regulated. A grey box indicates that a gene could not be assigned to this function. The map was adapted from a map of A. niger metabolism published by Andersen et al .
